starch degradation locus of Kribbella flavida (PUL0176)

Experimentally studied polysaccharide utilization locus (dbCAN-PUL).
Substrate: starch
Direction: degradation
Organism: Kribbella flavida
Genome: CP001736.1, 1994155-2001711
Loci: Kfla_1895-Kfla_1900
Evidence: RT-PCR, enzyme activity assay, enzymatic product analysis
PMID: 27302067
CAZyme families: GH15,GH31_7
Paper: Two Novel Glycoside Hydrolases Responsible for the Catabolism of Cyclobis-(1-->6)-alpha-nigerosyl. 27302067, J Biol Chem. 2016 Aug 5;291(32):16438-47. doi: 10.1074/jbc.M116.727305. Epub 2016 Jun 14.

The actinobacterium Kribbella flavida NBRC 14399(T) produces cyclobis-(1-->6)-alpha-nigerosyl (CNN), a cyclic glucotetraose with alternate alpha-(1-->6)- and alpha-(1-->3)-glucosidic linkages, from starch in the culture medium. We identified gene clusters associated with the production and intracellular catabolism of CNN in the K. flavida genome. One cluster encodes 6-alpha-glucosyltransferase and 3-alpha-isomaltosyltransferase, which are known to coproduce CNN from starch. The other cluster contains four genes annotated as a transcriptional regulator, sugar transporter, glycoside hydrolase family (GH) 31 protein (Kfla1895), and GH15 protein (Kfla1896). Kfla1895 hydrolyzed the alpha-(1-->3)-glucosidic linkages of CNN and produced isomaltose via a possible linear tetrasaccharide. The initial rate of hydrolysis of CNN (11.6 s(-1)) was much higher than that of panose (0.242 s(-1)), and hydrolysis of isomaltotriose and nigerose was extremely low. Because Kfla1895 has a strong preference for the alpha-(1-->3)-isomaltosyl moiety and effectively hydrolyzes the alpha-(1-->3)-glucosidic linkage, it should be termed 1,3-alpha-isomaltosidase. Kfla1896 effectively hydrolyzed isomaltose with liberation of beta-glucose, but displayed low or no activity toward CNN and the general GH15 enzyme substrates such as maltose, soluble starch, or dextran. The kcat/Km for isomaltose (4.81 +/- 0.18 s(-1) mm(-1)) was 6.9- and 19-fold higher than those for panose and isomaltotriose, respectively. These results indicate that Kfla1896 is a new GH15 enzyme with high substrate specificity for isomaltose, suggesting the enzyme should be designated an isomaltose glucohydrolase. This is the first report to identify a starch-utilization pathway that proceeds via CNN.

Genes in order:

Kfla_1895, 1-2172 (-): CAZyme, GH31_7
Kfla_1896, 2172-3329 (-): CAZyme, GH15
Kfla_1897, 3338-4588 (-): transporter, TC 3.A.1.1.20
Kfla_1898, 4612-5436 (-): transporter, TC 3.A.1.1.36
Kfla_1899, 5429-6352 (-): transporter, TC 3.A.1.1.20
Kfla_1900, 6349-7557 (-): transcription factor, MarR